Fe(II)-[cytochrome c2] (cpd41993) in ModelSEED biochemistry

Formed in:
- NADPH + 2 Fe(III)-[cytochrome c2] <=> NADP + H+ + 2 Fe(II)-[cytochrome c2] (rxn48969)
- H2O + Methyl sulfide + 2 Fe(III)-[cytochrome c2] <=> 2 H+ + DMSO + 2 Fe(II)-[cytochrome c2] (rxn49936)